6-deoxo-28-norcastasterone (cpd39725) in ModelSEED biochemistry

formula C27H48O4, charge 0; SMILES CC(C)C[C@@H](O)[C@H](O)[C@@H](C)[C@H]1CC[C@H]2[C@@H]3CC[C@H]4C[C@H](O)[C@H](O)C[C@]4(C)[C@H]3CC[C@]12C; InChIKey LCZMVUQKRUXUPG-MFGLZFITSA-N

Synonyms: 6-deoxo-28-norCS

MetaCyc CPD-25323; ChEBI 188995

Formed in:
- O2 + Reduced flavin + 6-deoxo-28-nortyphasterol <=> H2O + H+ + Flavin + 6-deoxo-28-norcastasterone (rxn60720)
Consumed in:
- 2 O2 + 6-deoxo-28-norcastasterone + 2 reduced [NADPH--hemoprotein reductase] <=> 3 H2O + 2 H+ + 28-norcastasterone + 2 oxidized [NADPH--hemoprotein reductase] (rxn56867)
- O2 + 6-deoxo-28-norcastasterone + reduced [NADPH--hemoprotein reductase] <=> H2O + H+ + 6alpha-hydroxy-28-norcastasterone + oxidized [NADPH--hemoprotein reductase] (rxn56868)